Neurotrophin-signaling pathways in the low-intensity exercise group (coral: upregulation; blue: downregulation)
Gene Expression of Neurogenesis Related to Exercise Intensity in a Cerebral Infarction Rat Model. Min-Keun Song, et al. Int J Mol Sci. 2024 Aug;25(16). PMC11354542, F4

Neurotrophin-signaling pathways in the low-intensity exercise group (coral: upregulation; blue: downregulation). The CHK gene was upregulated, and the NF-κB gene was downregulated with low-intensity treadmill exercise. The neurotrophin-signaling pathway was elicited with the KEGG Mapper Search and Color Pathway tool (http://www.genome.jp/kegg/tool/map_pathway2.html, accessed on 19 December 2020)

Automatic matches of the figure's words to Homo sapiens gene names (unchecked): KIDINS220, ACP7, PGPEP1, KLK3, SH2B2, NTF4, NTF3, SORT1, CHKA, MATK, CHKB, PLCG1, PLCG2, DAO, AOC1, SLC27A4, ISYNA1, MAPK1, MAPK3, MAPK11, MAPK12, MAPK13, MAPK14, MAPK8, MAPK9, MAPK10, RPS19, MAP3K1, AKT1, AKT2, AKT3, MAPKAPK2, NDUFB3, TNFAIP1, TCF19, SPARCL1, ACTA1, ACTA2, ACTB, ACTC1, ACTG1, ACTG2, CDC42, MAP2K7, MAP2K1, MAP2K2, IRAK1, LONP1
